Purine and Pyrimidine Biosynthesis in an organism that the file does not name
Subsystem of Published model iPP668, a genome-scale metabolic model of an organism that the file does not name. It holds 27 reactions.
The model file names no subsystems; reactions are grouped by the subsystem or pathway that their identifiers have in BiGG, VMH, KEGG or MetaCyc, so a group may be only a fragment of its pathway.

1. Adenylosuccinate lyase, EC 4.3.2.2
   25aics <-> aicar + fum  (cytoplasm)

2. Phosphoribosylaminoimidazolecarboxamide formyltransferase, EC 2.1.2.3
   10fthf + aicar <-> fprica + thf  (cytoplasm)

3. IMP cyclohydrolase, EC 2.1.2.3, 3.5.4.10
   h2o + imp <-> fprica  (cytoplasm)

4. Adenylsuccinate lyase, EC 4.3.2.2
   dcamp <-> amp + fum  (cytoplasm)

5. Fumarate dependent DHORD, EC 1.3.98.1
   dhor-S + fum -> orot + succ  (cytoplasm)

6. Orotate phosphoribosyltransferase, EC 2.4.2.10
   orot5p + ppi <-> orot + prpp  (cytoplasm)

7. Glutamine phosphoribosyldiphosphate amidotransferase, EC 2.4.2.14
   gln-L + h2o + prpp -> glu-L + ppi + pram  (cytoplasm)

8. Phosphoribosylglycinamide synthase, EC 6.3.4.13
   atp + gly + pram <-> adp + gar + h + pi  (cytoplasm)

9. Aspartate carbamoyltransferase, EC 2.1.3.2
   asp-L + cbp -> cbasp + h + pi  (cytoplasm)

10. Dihydroorotase, EC 3.5.2.3
   dhor-S + h2o <-> cbasp + h  (cytoplasm)

11. ATP adenylyltransferase, EC 2.7.7.53
   adp + atp + h -> ap4a + pi  (cytoplasm)

12. ATP adenylyltransferase
   adp + gtp + h -> ap4g + pi  (cytoplasm)

13. ATP adenylyltransferase, EC 2.7.7.53
   gdp + gtp + h -> gp4g + pi  (cytoplasm)

14. CTP synthase (glutamine), EC 6.3.4.2
   atp + gln-L + h2o + utp -> adp + ctp + glu-L + 2 h + pi  (cytoplasm)

15. Dihydoorotic acid  ubiquinone 6   irreversible, EC 1.3.3.1
   dhor-S [cytoplasm] + q6 [mitochondria] -> orot [cytoplasm] + q6h2 [mitochondria]

16. Dihydoorotic acid dehydrogenase  irreversible, EC 1.3.99.11
   dhor-S + o2 -> h2o2 + orot  (cytoplasm)

17. Orotidine-5'-phosphate decarboxylase, EC 4.1.1.23
   h + orot5p -> co2 + ump  (cytoplasm)

18. 3  5  cyclic nucleotide phosphodiesterase, EC 3.1.4.17
   35cdamp + h2o -> damp + h  (cytoplasm)

19. 3  5  cyclic nucleotide phosphodiesterase
   35cimp + h2o -> h + imp  (cytoplasm)

20. Adenylosuccinate synthase, EC 6.3.4.4
   asp-L + gtp + imp -> dcamp + gdp + 2 h + pi  (cytoplasm)

21. IMP dehydrogenase, EC 1.1.1.205
   h2o + imp + nad -> h + nadh + xmp  (cytoplasm)

22. GMP synthase, EC 6.3.5.2
   atp + gln-L + h2o + xmp -> amp + glu-L + gmp + 2 h + ppi  (cytoplasm)

23. Guanylate kinase  GMPdATP, EC 2.7.4.8
   datp + gmp <-> dadp + gdp  (cytoplasm)

24. 3  5  cyclic nucleotide phosphodiesterase
   35ccmp + h2o -> cmp + h  (cytoplasm)

25. Phosphoribosylformylglycinamidine synthase, EC 6.3.5.3
   atp + fgam + gln-L + h2o -> adp + fpram + glu-L + h + pi  (cytoplasm)

26. Phosphoribosylaminoimidazole synthase, EC 6.3.3.1
   atp + fpram -> adp + air + 2 h + pi  (cytoplasm)

27. YUMP synthetase
   r5p + ura <-> h2o + psd5p  (cytoplasm)